Organism: Mus musculus

Receptors in cell-cell communication lists:
Kcnj6 (G protein-activated inward rectifier potassium channel 2): listed by CellTalkDB; PMID 27074662

Ligand: Gnb1
Protein name: Guanine nucleotide-binding protein G(I)/G(S)/G(T) subunit beta-1